Organism: Xylella fastidiosa (strain M12)

Sub-pathway: riboflavin from 2-hydroxy-3-oxobutyl phosphate and 5-amino-6-(D-ribitylamino)uracil
Step 1 of 2: 6,7-dimethyl-8-ribityllumazine synthase, gene ribH (Xfasm12_1905), UniProt B0U4K3, EC 2.5.1.78
  (2S)-2-hydroxy-3-oxobutyl phosphate + 5-amino-6-(D-ribitylamino)uracil = 6,7-dimethyl-8-(1-D-ribityl)lumazine + phosphate + 2 H2O + H(+) [RHEA:26152]
  Evidence for the pathway: by sequence model

Pathway: riboflavin biosynthesis (cofactor biosynthesis) in Xylella fastidiosa (strain M12).
